NADP (part 2 of 2)
Homo sapiens, Comparative Toxicogenomics Database, MeSH D009249

- NADP binds to and results in increased activity of DHRS12 protein (PMID 25526675)
- NADP binds to and results in increased activity of DHRS13 protein (PMID 25526675)
- NADP binds to and results in increased activity of DHRS2 protein (PMID 25526675)
- [NADP co-treated with DHRS2 protein] affects the metabolism of 1-phenyl-1,2-propanedione (PMID 16685466)
- [NADP co-treated with DHRS2 protein] affects the metabolism of diethylglyoxime (PMID 16685466)
- [NADP co-treated with DHRS2 protein] affects the metabolism of Ketones (PMID 16685466)
- NADP binds to and results in increased activity of DHRS3 protein (PMID 25526675)
- NADP binds to and results in increased activity of DHRS4 protein (PMID 25526675)
- NADP binds to and results in increased activity of DHRS7 protein (PMID 25526675)
- NADP binds to and results in increased activity of DHRS7B protein (PMID 25526675)
- NADP binds to and results in increased activity of DHRS7C protein (PMID 25526675)
- NADP binds to and results in increased activity of FAR1 protein (PMID 25526675)
- NADP binds to and results in increased activity of FAR2 protein (PMID 25526675)
- NADP binds to and results in increased activity of FASN protein (PMID 25526675)
- [[FMO1 protein co-treated with NADP] results in increased metabolism of 4-fluoro-N-methylaniline] which results in increased chemical synthesis of 4-aminophenol (PMID 20369854)
- [[FMO1 protein co-treated with NADP] results in increased metabolism of 4-fluoro-N-methylaniline] which results in increased chemical synthesis of 4-fluoroaniline (PMID 20369854)
- [[FMO1 protein co-treated with NADP] results in increased metabolism of 4-fluoro-N-methylaniline] which results in increased chemical synthesis of 4-fluoro-N-methylaniline metabolite (PMID 20369854)
- [FMO1 protein co-treated with NADP] results in increased oxidation of 4-fluoro-N-methylaniline (PMID 20369854)
- [[FMO1 protein co-treated with NADP] results in increased oxidation of 4-fluoro-N-methylaniline] which results in increased chemical synthesis of N-methyl-4-aminophenol (PMID 20369854)
- G6PD protein results in increased reduction of NADP (PMID 5432368)
- NADP inhibits the reaction [[GAPDH protein co-treated with NAD co-treated with Glyceraldehyde 3-Phosphate co-treated with Glutathione] results in increased reduction of sodium arsenite analog] (PMID 15788719)
- NADP binds to and results in increased activity of GFUS protein (PMID 25526675)
- NADP binds to and results in increased activity of GMDS protein (PMID 25526675)
- GSK3B protein mutant form results in increased abundance of NADP metabolite (PMID 25246272)
- NADP affects the reaction [benzyl isothiocyanate results in decreased activity of GSR protein] (PMID 17937621)
- NADP affects the reaction [Carmustine results in decreased activity of GSR protein] (PMID 19668867)
- HSD11B1 protein results in increased oxidation of NADP (PMID 26859423)
- HSD11B1 protein results in increased reduction of NADP (PMID 26859423)
- NADP binds to and results in increased activity of HSD11B1 protein (PMID 25526675)
- NADP binds to and results in increased activity of HSD11B1L protein (PMID 25526675)
- NADP binds to and results in increased activity of HSD11B2 protein (PMID 25526675)
- coumarin analog inhibits the reaction [[HSD17B1 protein co-treated with NADP] results in increased reduction of Estrone] (PMID 21232530)
- [HSD17B1 protein co-treated with NADP] results in increased reduction of Estrone (PMID 21232530)
- NADP binds to and results in increased activity of HSD17B1 protein (PMID 25526675)
- NADP binds to and results in increased activity of HSD17B12 protein (PMID 25526675)
- NADP analog inhibits the reaction [2,2-bis(4-hydroxyphenyl)-1,1,1-trichloroethane results in decreased activity of HSD17B3 protein] (PMID 20522127)
- NADP binds to and results in increased activity of HSD17B3 protein (PMID 25526675)
- NADP binds to and results in increased activity of HSD17B7 protein (PMID 25526675)
- NADP binds to and results in increased activity of HSD17B8 protein (PMID 25526675)
- [Carbenoxolone co-treated with NADP] binds to HSD3B1 protein (PMID 25526675)
- [Glycyrrhetinic Acid co-treated with NADP] binds to HSD3B1 protein (PMID 25526675)
- [Vitamin K 3 co-treated with NADP] binds to HSD3B1 protein (PMID 25526675)
- NADP binds to and results in increased activity of HSDL1 protein (PMID 25526675)
- [22-hydroxycholesterol co-treated with NADP] binds to HSDL2 protein (PMID 25526675)
- [decanoyl-coenzyme A co-treated with NADP] binds to HSDL2 protein (PMID 25526675)
- [Estradiol co-treated with NADP] binds to HSDL2 protein (PMID 25526675)
- [lauroyl-coenzyme A co-treated with NADP] binds to HSDL2 protein (PMID 25526675)
- NADP binds to and results in increased activity of HSDL2 protein (PMID 25526675)
- NADP binds to and results in increased activity of HTATIP2 protein (PMID 25526675)
- IYD protein results in increased oxidation of NADP (PMID 33352258)
- NADP binds to and results in increased activity of KDSR protein (PMID 25526675)
- NADP binds to and results in increased activity of MAT2B protein (PMID 25526675)
- [Resveratrol co-treated with NADP] binds to MAT2B protein (PMID 25526675)
- [3-(1-deoxyribofuranosyl)benzamide results in decreased activity of NADK protein] which results in decreased abundance of NADP (PMID 22954684)
- [NQO1 protein co-treated with NADP co-treated with Acetyl Coenzyme A co-treated with NAT1 protein] results in increased activity of and results in increased reduction of 3-nitrobenzanthrone (PMID 20545351)
- [NAT2 protein co-treated with Acetyl Coenzyme A] promotes the reaction [[NQO1 protein co-treated with NADP] results in increased activity of and results in increased reduction of 3-nitrobenzanthrone] (PMID 20545351)
- NADP binds to and results in increased activity of NMRAL1 protein (PMID 25526675)
- [Niflumic Acid co-treated with NADP] binds to NMRAL1 protein (PMID 25526675)
- [Triclosan co-treated with NADP] binds to NMRAL1 protein (PMID 25526675)
- [NQO1 protein co-treated with NADP co-treated with Phosphoadenosine Phosphosulfate co-treated with SULT1A1 protein] results in increased activity of and results in increased reduction of 3-nitrobenzanthrone (PMID 20545351)
- [NQO1 protein co-treated with NADP] results in increased activity of and results in increased reduction of 3-nitrobenzanthrone (PMID 20545351)
- [NQO1 protein co-treated with NADP] results in increased reduction of and affects the activity of 4-hydroxyequilenin-o-quinone (PMID 21910479)
- [NQO1 protein co-treated with NADP] results in increased reduction of and affects the activity of 9,10-phenanthrenequinone (PMID 21910479)
- [NQO1 protein co-treated with NADP] results in increased reduction of and affects the activity of benzo(a)pyrene-1,6-quinone (PMID 21910479)
- [NQO1 protein co-treated with NADP] results in increased reduction of and affects the activity of benzo(a)pyrene-3,6-quinone (PMID 21910479)
- [NQO1 protein co-treated with NADP] results in increased reduction of and affects the activity of benzo(a)pyrene-7,8-dione (PMID 21910479)
- [NQO1 protein co-treated with NADP] results in increased reduction of and affects the activity of Chrysenes (PMID 21910479)
- [NQO1 protein co-treated with NADP] results in increased reduction of and affects the activity of Dihydroxydihydrobenzopyrenes (PMID 21910479)
- [NQO1 protein co-treated with NADP] results in increased reduction of and affects the activity of Naphthalenes (PMID 21910479)
- NADP binds to and results in increased activity of NSDHL protein (PMID 25526675)
- [3-aminobenzamide results in decreased activity of PARP1 protein] inhibits the reaction [Tetrachlorodibenzodioxin results in decreased abundance of NADP] (PMID 17669606)
- [benzamide results in decreased activity of PARP1 protein] inhibits the reaction [Tetrachlorodibenzodioxin results in decreased abundance of NADP] (PMID 17669606)
- [coumarin results in decreased activity of PARP1 protein] inhibits the reaction [Tetrachlorodibenzodioxin results in decreased abundance of NADP] (PMID 17669606)
- [Acyl Coenzyme A co-treated with NADP] binds to PECR protein (PMID 25526675)
- [decanoyl-coenzyme A co-treated with NADP] binds to PECR protein (PMID 25526675)
- [hexanoyl-coenzyme A co-treated with NADP] binds to PECR protein (PMID 25526675)
- [lauroyl-coenzyme A co-treated with NADP] binds to PECR protein (PMID 25526675)
- NADP binds to and results in increased activity of PECR protein (PMID 25526675)
- diphenyleneiodonium inhibits the reaction [[POR protein results in increased metabolism of Diquat] which results in increased metabolism of NADP] (PMID 21215309)
- diphenyleneiodonium inhibits the reaction [[POR protein results in increased metabolism of Paraquat] which results in increased metabolism of NADP] (PMID 21215309)
- NADP promotes the reaction [[POR protein results in increased metabolism of Diquat] which results in increased metabolism of Oxygen] (PMID 21215309)
- NADP promotes the reaction [[POR protein results in increased metabolism of Paraquat] which results in increased metabolism of Oxygen] (PMID 21215309)
- [POR protein co-treated with NADP] results in increased activity of and results in increased reduction of 3-nitrobenzanthrone (PMID 20545351)
- [POR protein co-treated with NADP] results in increased chemical synthesis of Hydrogen Peroxide (PMID 20561902)
- [POR protein results in increased metabolism of Diquat] which results in increased metabolism of NADP (PMID 21215309)
- [POR protein results in increased metabolism of Paraquat] which results in increased metabolism of NADP (PMID 21215309)
- [Copper co-treated with NADP] promotes the reaction [PRNP protein binds to PRNP protein] (PMID 19149680)
- [Copper co-treated with NADP] results in increased susceptibility to [PRNP protein binds to PRNP protein] (PMID 19149680)
- NADP binds to and results in increased activity of QDPR protein (PMID 25526675)
- NADP binds to and results in increased activity of RDH11 protein (PMID 25526675)
- NADP binds to and results in increased activity of RDH12 protein (PMID 25526675)
- NADP binds to and results in increased activity of RDH13 protein (PMID 25526675)
- NADP binds to and results in increased activity of RDH14 protein (PMID 25526675)
- NADP binds to and results in increased activity of RDH8 protein (PMID 25526675)
- NADP binds to and results in increased activity of SDR39U1 protein (PMID 25526675)
- NADP binds to and results in increased activity of SDR42E1 protein (PMID 25526675)
- NADP binds to and results in increased activity of SPR protein (PMID 25526675)
- NADP promotes the reaction [sodium bichromate results in increased expression of TP53 protein] (PMID 10942736)
- NADP affects the reaction [benzyl isothiocyanate results in decreased activity of TXNRD1 protein] (PMID 17937621)
- [NADP co-treated with Mechlorethamine] results in decreased activity of TXNRD1 protein (PMID 24274902)
- NADP binds to and results in increased activity of WWOX protein (PMID 25526675)

Effects on cell and tissue processes:
- [CYP3A4 protein co-treated with NADP] results in increased DNA modification, in Cells, Cultured, Microsomes (PMID 30914192)
- [[CYP3A4 protein co-treated with NADP] results in increased DNA modification] promotes the reaction [13-hydroxyellipticine binds to Deoxyguanosine], in Cells, Cultured, Microsomes (PMID 30914192)
- FTL protein inhibits the reaction [[CYP3A4 protein co-treated with NADP] results in increased DNA modification], in Cells, Cultured, Microsomes (PMID 30914192)
- FTL protein inhibits the reaction [[[CYP3A4 protein co-treated with NADP] results in increased DNA modification] promotes the reaction [13-hydroxyellipticine binds to Deoxyguanosine]], in Cells, Cultured, Microsomes (PMID 30914192)
- Protons inhibits the reaction [[CYP3A4 protein co-treated with NADP] results in increased DNA modification], in Cells, Cultured, Microsomes (PMID 30914192)
- Protons inhibits the reaction [[[CYP3A4 protein co-treated with NADP] results in increased DNA modification] promotes the reaction [13-hydroxyellipticine binds to Deoxyguanosine]], in Cells, Cultured, Microsomes (PMID 30914192)
- [[2,3,5,4'-tetrahydroxystilbene-2-O-beta-D-glucopyranoside co-treated with NADP] affects emodin metabolic process] which results in decreased hydroxylation of Emodin, in Microsomes, Liver (PMID 36332690)
- [Iron co-treated with NADP analog] results in increased lipid catabolic process, in Liver (PMID 8968052)
- isoquercitrin inhibits the reaction [[Iron co-treated with NADP analog] results in increased lipid catabolic process], in Liver (PMID 8968052)
- Quercetin inhibits the reaction [[Iron co-treated with NADP analog] results in increased lipid catabolic process], in Liver (PMID 8968052)
- Rutin inhibits the reaction [[Iron co-treated with NADP analog] results in increased lipid catabolic process], in Liver (PMID 8968052)
- [Artesunate results in decreased NADP biosynthetic process] which results in decreased abundance of NADP, in Hepatic Stellate Cells, Cell Line (PMID 30551460)
- Deferoxamine inhibits the reaction [[Artesunate results in decreased NADP biosynthetic process] which results in decreased abundance of NADP], in Hepatic Stellate Cells, Cell Line (PMID 30551460)
- [Deferoxamine results in increased NADP biosynthetic process] which results in increased abundance of NADP, in Hepatic Stellate Cells, Cell Line (PMID 30551460)
- [arsenic disulfide affects NADP metabolic process] which results in decreased abundance of NADP, in Blood, Cell Line, Tumor (PMID 39788167)
- [sodium arsenite affects NADP metabolic process] which results in increased abundance of NADP, in Hep G2 Cells (PMID 38734222)
- alpha-naphthoflavone inhibits the reaction [NADP results in increased oxidative demethylation], in Liver, Microsomes (PMID 8498088)
- alpha-naphthoflavone inhibits the reaction [[NADP results in increased oxidative demethylation] which results in decreased methylation of tangeretin], in Liver, Microsomes (PMID 8498088)
- alpha-naphthoflavone inhibits the reaction [[NADP results in increased oxidative demethylation] which results in increased chemical synthesis of Formaldehyde], in Liver, Microsomes (PMID 8498088)
- aminobenzothiazole compound inhibits the reaction [NADP results in increased oxidative demethylation], in Liver, Microsomes (PMID 8498088)
- aminobenzothiazole compound inhibits the reaction [[NADP results in increased oxidative demethylation] which results in decreased methylation of tangeretin], in Liver, Microsomes (PMID 8498088)
- aminobenzothiazole compound inhibits the reaction [[NADP results in increased oxidative demethylation] which results in increased chemical synthesis of Formaldehyde], in Liver, Microsomes (PMID 8498088)
- Carbon Monoxide inhibits the reaction [NADP results in increased oxidative demethylation], in Liver, Microsomes (PMID 8498088)
- Carbon Monoxide inhibits the reaction [[NADP results in increased oxidative demethylation] which results in decreased methylation of tangeretin], in Liver, Microsomes (PMID 8498088)
- Carbon Monoxide inhibits the reaction [[NADP results in increased oxidative demethylation] which results in increased chemical synthesis of Formaldehyde], in Liver, Microsomes (PMID 8498088)
- Metyrapone inhibits the reaction [NADP results in increased oxidative demethylation], in Liver, Microsomes (PMID 8498088)
- Metyrapone inhibits the reaction [[NADP results in increased oxidative demethylation] which results in decreased methylation of tangeretin], in Liver, Microsomes (PMID 8498088)
- Metyrapone inhibits the reaction [[NADP results in increased oxidative demethylation] which results in increased chemical synthesis of Formaldehyde], in Liver, Microsomes (PMID 8498088)
- NADP results in increased oxidative demethylation, in Liver, Microsomes (PMID 8498088)
- [NADP results in increased oxidative demethylation] which results in decreased methylation of tangeretin, in Liver, Microsomes (PMID 8498088)
- [NADP results in increased oxidative demethylation] which results in increased chemical synthesis of Formaldehyde, in Liver, Microsomes (PMID 8498088)
- Piperonyl Butoxide inhibits the reaction [NADP results in increased oxidative demethylation], in Liver, Microsomes (PMID 8498088)
- Piperonyl Butoxide inhibits the reaction [[NADP results in increased oxidative demethylation] which results in decreased methylation of tangeretin], in Liver, Microsomes (PMID 8498088)
- Piperonyl Butoxide inhibits the reaction [[NADP results in increased oxidative demethylation] which results in increased chemical synthesis of Formaldehyde], in Liver, Microsomes (PMID 8498088)
- Propyl Gallate inhibits the reaction [NADP results in increased oxidative demethylation], in Liver, Microsomes (PMID 8498088)
- Propyl Gallate inhibits the reaction [[NADP results in increased oxidative demethylation] which results in decreased methylation of tangeretin], in Liver, Microsomes (PMID 8498088)
- Propyl Gallate inhibits the reaction [[NADP results in increased oxidative demethylation] which results in increased chemical synthesis of Formaldehyde], in Liver, Microsomes (PMID 8498088)
- NADP analog results in increased positive regulation of cell death, in Precursor Cells, T-Lymphoid, Cell Line, Tumor (PMID 22954684)
- NADP inhibits the reaction [Okadaic Acid results in increased positive regulation of cell death], in Hep G2 Cells (PMID 28414161)
- [4-(N-methyl-N-nitrosamino)-1-(3-pyridyl)-1-butanone metabolite co-treated with cupric chloride co-treated with NADP] results in increased positive regulation of reactive oxygen species biosynthetic process, in Lung, Microsomes (PMID 32672941)
- [[4-(N-methyl-N-nitrosamino)-1-(3-pyridyl)-1-butanone metabolite co-treated with cupric chloride co-treated with NADP] results in increased positive regulation of reactive oxygen species biosynthetic process] which results in increased abundance of Hydrogen Peroxide, in Lung, Microsomes (PMID 32672941)
- [[4-(N-methyl-N-nitrosamino)-1-(3-pyridyl)-1-butanone metabolite co-treated with cupric chloride co-treated with NADP] results in increased positive regulation of reactive oxygen species biosynthetic process] which results in increased abundance of Hydroxyl Radical, in Lung, Microsomes (PMID 32672941)
- [[4-(N-methyl-N-nitrosamino)-1-(3-pyridyl)-1-butanone metabolite co-treated with cupric chloride co-treated with NADP] results in increased positive regulation of reactive oxygen species biosynthetic process] which results in increased abundance of Singlet Oxygen, in Lung, Microsomes (PMID 32672941)
- [N'-nitrosonornicotine metabolite co-treated with cupric chloride co-treated with NADP] results in increased positive regulation of reactive oxygen species biosynthetic process, in Lung, Microsomes (PMID 32672941)
- [[N'-nitrosonornicotine metabolite co-treated with cupric chloride co-treated with NADP] results in increased positive regulation of reactive oxygen species biosynthetic process] which results in increased abundance of Hydrogen Peroxide, in Lung, Microsomes (PMID 32672941)
- [[N'-nitrosonornicotine metabolite co-treated with cupric chloride co-treated with NADP] results in increased positive regulation of reactive oxygen species biosynthetic process] which results in increased abundance of Hydroxyl Radical, in Lung, Microsomes (PMID 32672941)
- [[N'-nitrosonornicotine metabolite co-treated with cupric chloride co-treated with NADP] results in increased positive regulation of reactive oxygen species biosynthetic process] which results in increased abundance of Singlet Oxygen, in Lung, Microsomes (PMID 32672941)
- [NADP co-treated with Oxygen] promotes the reaction [tianeptine results in increased protein modification process], in Liver, Microsomes (PMID 2383287)
- [Cadmium affects purine nucleotide metabolic process] which results in decreased abundance of NADP, in Kidney Tubules, Proximal, Epithelial Cells, Cell Line, Transformed (PMID 35100813)
- [MIOX protein affects purine nucleotide metabolic process] which results in decreased abundance of NADP, in Kidney Tubules, Proximal, Epithelial Cells, Cell Line, Transformed (PMID 35100813)
- MIOX protein promotes the reaction [[Cadmium affects purine nucleotide metabolic process] which results in decreased abundance of NADP], in Kidney Tubules, Proximal, Epithelial Cells, Cell Line, Transformed (PMID 35100813)
- [Zoledronic Acid affects regulation of cellular metabolic process] which results in decreased abundance of NADP, in Kidney Tubules, Proximal, Epithelial Cells, Cell Line (PMID 28871336)
- NADP results in increased toxin catabolic process, in Liver, Subcellular Fractions (PMID 28414161)
- [NADP results in increased toxin catabolic process] which results in increased metabolism of Okadaic Acid, in Liver, Subcellular Fractions (PMID 28414161)
- [CYP3A4 protein co-treated with NADP co-treated with Glutathione] results in increased triterpenoid metabolic process, in Cell-Free System (PMID 32633501)
- [[CYP3A4 protein co-treated with NADP co-treated with Glutathione] results in increased triterpenoid metabolic process] which results in increased chemical synthesis of malealdehyde analog, in Cell-Free System (PMID 32633501)
- [[[CYP3A4 protein co-treated with NADP co-treated with Glutathione] results in increased triterpenoid metabolic process] which results in increased chemical synthesis of malealdehyde analog] results in increased abundance of [Glutathione binds to malealdehyde analog], in Cell-Free System (PMID 32633501)
- [[CYP3A4 protein co-treated with NADP co-treated with Glutathione] results in increased triterpenoid metabolic process] which results in increased metabolism of nomilin, in Cell-Free System (PMID 32633501)
- NADP results in increased triterpenoid metabolic process, in Microsomes, Liver (PMID 32633501)
- [NADP results in increased triterpenoid metabolic process] which results in increased chemical synthesis of malealdehyde analog, in Microsomes, Liver (PMID 32633501)
- [NADP results in increased triterpenoid metabolic process] which results in increased metabolism of nomilin, in Microsomes, Liver (PMID 32633501)
- [NADP co-treated with Oxygen] results in increased xenobiotic catabolic process, in Liver, Microsomes (PMID 2383287)
- [[NADP co-treated with Oxygen] results in increased xenobiotic catabolic process] which results in increased metabolism of tianeptine, in Liver, Microsomes (PMID 2383287)
- [NADP co-treated with Uridine Diphosphate Glucuronic Acid] results in increased xenobiotic glucuronidation, in Microsomes, Liver (PMID 27213244)
- [[NADP co-treated with Uridine Diphosphate Glucuronic Acid] results in increased xenobiotic glucuronidation] which results in increased glucuronidation of bisphenol S, in Microsomes, Liver (PMID 27213244)
- alpha-naphthoflavone inhibits the reaction [[NADP co-treated with Glutathione] results in increased xenobiotic metabolic process], in Microsomes, Liver (PMID 27769111)
- alpha-naphthoflavone inhibits the reaction [[[NADP co-treated with Glutathione] results in increased xenobiotic metabolic process] which results in increased oxidation of and results in increased glutathionylation of saracatinib], in Microsomes, Liver (PMID 27769111)
- Ketoconazole inhibits the reaction [[NADP co-treated with Glutathione] results in increased xenobiotic metabolic process], in Microsomes, Liver (PMID 27769111)
- Ketoconazole inhibits the reaction [[[NADP co-treated with Glutathione] results in increased xenobiotic metabolic process] which results in increased oxidation of and results in increased glutathionylation of saracatinib], in Microsomes, Liver (PMID 27769111)
- [NADP co-treated with Glutathione] results in increased xenobiotic metabolic process, in Microsomes, Liver (PMID 27769111)
- [[NADP co-treated with Glutathione] results in increased xenobiotic metabolic process] which results in increased oxidation of and results in increased glutathionylation of saracatinib, in Microsomes, Liver (PMID 27769111)
- NADP results in increased xenobiotic metabolic process, in Microsomes, Liver (PMID 27421777)
- [NADP results in increased xenobiotic metabolic process] which results in increased hydroxylation of 1-(5-fluoropentyl)-3-(1-naphthoyl)indole, in Microsomes, Liver (PMID 27421777)
- [NADP results in increased xenobiotic metabolic process] which results in increased hydroxylation of (1-(5-hydropentyl)indol-3-yl)-(1-naphthyl)methanone, in Microsomes, Liver (PMID 27421777)
- [NADP results in increased xenobiotic metabolic process] which results in increased hydroxylation of 1-pentyl-3-(1-naphthoyl)indole, in Microsomes, Liver (PMID 27421777)
- Quinidine inhibits the reaction [[NADP co-treated with Glutathione] results in increased xenobiotic metabolic process], in Microsomes, Liver (PMID 27769111)
- Quinidine inhibits the reaction [[[NADP co-treated with Glutathione] results in increased xenobiotic metabolic process] which results in increased oxidation of and results in increased glutathionylation of saracatinib], in Microsomes, Liver (PMID 27769111)
